Reaction: 4-Oxo-4-(3-pyridyl)-butanamide = norcotinine
Not balanced or not checked.
Compounds:
- 4-Oxo-4-(3-pyridyl)-butanamide (MNXM10234; chebi:166502), C9H10N2O2, charge 0, SMILES NC(=O)CCC(=O)C1=CC=CN=C1
- norcotinine (MNXM741162; metacycM:CPD-2749), C9H10N2O, charge 0, SMILES O=C1CC[C@@H](C2=CN=CC=C2)N1

The same reaction in each source database:
- MetaCyc: norcotinine => 4-oxo-4-(3-pyridyl)-butanamide
- ModelSEED: demethylcotinine = 4-(3-pyridyl)-4-oxobutyramide

Names: RXN66-104.c

Source identifiers: MetaCyc RXN66-104, ModelSEED rxn26780
MetaNetX MNXR123667
